MNXR136905: acyl-acp hydrolase (c18:1(c9))

Reaction: (9Z)-octadecenoate + ACP = cis-octadec-9-enoyl-acp + H2O
Not balanced or not checked.
Compounds:
- (9Z)-octadecenoate (MNXM1364393; chebi:30823), C18H33O2, charge -1, SMILES CCCCCCCC/C=C\CCCCCCCC(=O)[O-]
- ACP (MNXM740696; seedM:cpd11493)
- cis-octadec-9-enoyl-acp (MNXM6218; seedM:cpd16636)
- H2O (WATER; mnx:WATER), H2O, charge 0, SMILES [H]O[H]

The same reaction in each source database:
- ModelSEED rxn12328 (acyl-acp hydrolase (c18:1(c9)); C18:1-(C9)ACP-HYDROLASE-RXN): H2O + cis-octadec-9-enoyl-acp = Oleate + ACP
